Compound: MAGE-3 (271 - 279)
KEGG compound C15938

## Properties
- Sequence: Phe Leu Trp Gly Pro Arg Ala Leu Val
- Type: Peptide

## Cross-references
- PubChem: 47205255
- ChEBI: 80192
- NIKKAJI: J2.044.506H
